A KEGG ortholog group

Pathways:
- Wnt signaling pathway (map04310)

Diseases:
- Colorectal cancer (H00020)

This ortholog is colorectal mutant cancer protein.
KEGG ortholog K26734
Symbol: MCC

Genes in model organisms:
- Homo sapiens (human): MCC
- Mus musculus (house mouse): Mcc
- Drosophila melanogaster (fruit fly): CG34404
- Rattus norvegicus (rat): Mcc
- Danio rerio (zebrafish): mcc

References:
- Kinzler KW et al. Identification of a gene located at chromosome 5q21 that is mutated in colorectal cancers. Science 251:1366-70 (1991) PMID:1848370
